Causal activity model. Organism: Mus musculus.

1. activity of Kcnj8 [PMID 29666184]
   is causally upstream of or within atrioventricular node cell differentiation [PMID 29666184]
2. activity of Kcnj8 [PMID 29666184]
   is causally upstream of or within regulation of heart rate [PMID 29666184]
3. activity of Kcnj8 [PMID 29666184]
   is causally upstream of or within response to hypoxia [PMID 29666184]
4. activity of Kcnj8 [PMID 29666184]
   is causally upstream of or within potassium ion transmembrane transport [PMID 29666184]
5. activity of Kcnj8 [PMID 29666184]
   is causally upstream of or within cardiac pacemaker cell differentiation [PMID 29666184]

Gene products: Kcnj8

Model: Kcnj8 mouse PMID:29666184